A KEGG ortholog group

[Functional classification]
  KEGG Orthology (KO) > Brite Hierarchies > Protein families: metabolism > Protein phosphatases and associated proteins
  KEGG Orthology (KO) > Brite Hierarchies > Protein families: signaling and cellular processes > Cytoskeleton proteins
  Protein phosphatases and associated proteins > Protein serine/threonine phosphatases > Phosphoprotein phosphatases (PPPs) > Protein phosphatase-1 > PP1-interacting proteins (PIPs)
  Cytoskeleton proteins > Eukaryotic cytoskeleton proteins > Actin filaments / Microfilaments > Actin-binding proteins > Others
  Cytoskeleton proteins > Eukaryotic cytoskeleton proteins > Microtubules > Tubulin-binding proteins > Others

This ortholog is protein phosphatase 1 regulatory subunit 42.
KEGG ortholog K17579
Symbol: PPP1R42, LRRC67

[Genes in model organisms]
  Homo sapiens (human): PPP1R42
  Mus musculus (house mouse): Ppp1r42
  Rattus norvegicus (rat): Ppp1r42
  Danio rerio (zebrafish): ppp1r42

[References]
  Wang R and Sperry AO. PP1 forms an active complex with TLRR (lrrc67), a putative PP1 regulatory subunit, during the early stages of spermiogenesis in mice. PLoS One 6:e21767 (2011) doi:10.1371/journal.pone.0021767
